1,2-diacyl-sn-glycero-3-phospho-1D-myo-inositol-3,4,5-trisphosphate
============================================================

SwissLipids class SLM:000000925.
Abbreviation: PIP3[3,4,5]
Synonyms: 1-phosphatidyl-1D-myo-inositol-3,4,5-trisphosphate
Parent class: Phosphatidylinositol trisphosphate
Formula: C11H13O22P4R2
SMILES: [H][C@@](COC([*])=O)(COP([O-])(=O)O[C@@H]1[C@H](O)[C@H](OP([O-])([O-])=O)[C@@H](OP([O-])([O-])=O)[C@H](OP([O-])([O-])=O)[C@H]1O)OC([*])=O
ChEBI: CHEBI:57836
Lipid structures in the class: 7056
PMIDs: 10764818, 11716755, 12847108, 15135396, 15707893, 16123124, 21624956, 8769125, 9337861, 9593664

1,2-diacyl-sn-glycero-3-phospho-1D-myo-inositol-3,4,5-trisphosphate + H2O => phosphate + 1,2-diacyl-sn-glycero-3-phospho-1D-myo-inositol-3,4-bisphosphate (RHEA:25529), catalysed by SHIP2 (Sus scrofa), INPP5D (Homo sapiens), INPPL1 (Homo sapiens), INPP5E (Homo sapiens), OCRL (Homo sapiens)
1,2-diacyl-sn-glycero-3-phospho-1D-myo-inositol-3,4,5-trisphosphate + H2O => phosphate + 1,2-diacyl-sn-glycero-3-phospho-1D-myo-inositol-4,5-bisphosphate (RHEA:25018), catalysed by TPTE2 (Homo sapiens), PTEN (Homo sapiens)
1,2-diacyl-sn-glycero-3-phospho-1D-myo-inositol-4,5-bisphosphate + ATP => 1,2-diacyl-sn-glycero-3-phospho-1D-myo-inositol-3,4,5-trisphosphate + H+ + ADP (RHEA:21293), catalysed by PIK3C2A (Homo sapiens), PIK3CG (Homo sapiens), YD9395.06C (Saccharomyces cerevisiae S288c), Ipmk (Rattus norvegicus), PIK3CA-PIK3R1 (Homo sapiens), PIK3CB-PIK3R1 (Homo sapiens), PIK3CD-PIK3R1 (Homo sapiens)
Proteins acting on it or on its members in Sus scrofa (Pig): INPPL1 (Phosphatidylinositol 3,4,5-trisphosphate 5-phosphatase 2)
Proteins acting on it or on its members in Homo sapiens (Human): TPTE2 (Phosphatidylinositol 3,4,5-trisphosphate 3-phosphatase TPTE2), PIK3C2A (Phosphatidylinositol 4-phosphate 3-kinase C2 domain-containing subunit alpha), PIK3CG (Phosphatidylinositol 4,5-bisphosphate 3-kinase catalytic subunit gamma isoform), INPP5D (Phosphatidylinositol 3,4,5-trisphosphate 5-phosphatase 1), INPPL1 (Phosphatidylinositol 3,4,5-trisphosphate 5-phosphatase 2), PTEN (Phosphatidylinositol 3,4,5-trisphosphate 3-phosphatase and dual-specificity protein phosphatase PTEN), INPP5E (Phosphatidylinositol polyphosphate 5-phosphatase type IV), OCRL (Inositol polyphosphate 5-phosphatase OCRL), PIK3R1 (Phosphatidylinositol 3-kinase regulatory subunit alpha), PIK3CD (Phosphatidylinositol 4,5-bisphosphate 3-kinase catalytic subunit delta isoform)
Proteins acting on it or on its members in Saccharomyces cerevisiae (strain ATCC 204508 / S288c) (Baker's yeast): ARG82 (Inositol polyphosphate multikinase)
Proteins acting on it or on its members in Rattus norvegicus (Rat): Ipmk (Inositol polyphosphate multikinase)